Ricinoleic acid (cpd05277) in ModelSEED biochemistry

formula C18H33O3, charge -1, mass 297.0; SMILES CCCCCC[C@@H](O)C/C=C\CCCCCCCC(=O)[O-]; InChIKey WBHHMMIMDMUBKC-QJWNTBNXSA-M

Synonyms: (12R)-hydroxy-(9Z)-octadecenoate; (9Z)-12(R)-HOME; (9Z)-(12R)-Hydroxyoctadecenoic acid; (9Z)-(12S)-Hydroxyoctadecenoic acid; (9Z,12R)-12-hydroxyoctadec-9-enoate; (9Z,12R)-12-hydroxyoctadec-9-enoic acid; (9Z,12R)-12-hydroxyoctadecenoate; (cis,R)-12-hydroxyoctadec-9-enoic acid

KEGG C08365; MetaCyc CPD-12193; ChEBI 91295

Formed in:
- H2O + Oleate <=> 2 H+ + Ricinoleic acid (rxn21503)
- O2 + 2 H+ + Oleate + Donor-H2 <=> H2O + Ricinoleic acid + Sulfur-Acceptors (rxn53998)
Consumed in:
- Ricinoleic acid <=> 2 H+ + densipolate (rxn21504)
- Ethanol + Ricinoleic acid <=> H2O + lesquerolate (rxn21507)
- O2 + Ricinoleic acid + reduced [NADPH--hemoprotein reductase] <=> H2O + H+ + (12R),18-dihydroxy-(9Z)-octadecenoate + oxidized [NADPH--hemoprotein reductase] (rxn52801)